Pathway figure: Metabolic Pathways of Leishmania Parasite: Source of Pertinent Drug Targets and Potent Drug Candidates
Paper: Metabolic Pathways of Leishmania Parasite: Source of Pertinent Drug Targets and Potent Drug Candidates. Surbhi Jain, et al. Pharmaceutics. 2022 Aug;14(8):1590. PMC9416627, F3

Caption: Inhibition of GPI biosynthesis pathway in Leishmania by different repurposed and/or potential drug candidates.
